Biosynthesis of phosphinothricin tripeptide, phosphinothricin in Streptomyces viridochromogenes

Organism: Streptomyces viridochromogenes (NCBI taxon 1938)
Biosynthetic class: NRPS
Locus: X65195.2. Evidence linking the locus to the compound: Knock-out studies
Annotation: completeness complete, quality questionable, entry retired (validation failed).

Compounds
- phosphinothricin tripeptide: also called bialaphos, phosphinothricyl-Ala-Ala, antibiotic SF 1293, phospinothricyl-alanyl-alanine, phosphinothricylalanylalanine; C11H22N3O6P, 323.1246 Da; class Phosphonate; moieties phosphonothricin, L-alanine; SMILES CC(C(=O)NC(C)C(=O)O)NC(=O)C(CCP(=O)(C)O)N; structure evidence: Mass spectrometry [doi:10.1002/hlca.19720550126]; NMR [doi:10.1002/hlca.19720550126]; database ids pubchem:5462314
- phosphinothricin: also called glufosinate ammonium, ammonium glufosinate, glufosinate-ammonium, phosphinothricin, Basta, 2-amino-4-methylphosphinobutyric acid, glufosinate, ammonium-DL-homoalanine-4-yl(methyl)-phosphinate, DL-glufosinate, glufosinate-P; C5H12NO4P, 181.0504 Da; class Phosphonate; SMILES CP(=O)(CCC(C(=O)O)N)O; structure evidence: Mass spectrometry [doi:10.1002/hlca.19720550126]; NMR [doi:10.1002/hlca.19720550126]; Total synthesis [doi:10.1002/hlca.19720550126]; database ids pubchem:4794

Enzyme order: ppm -> ppd -> adhP -> ORF3 -> phpE -> phpJ -> phpF -> phpG -> PhpH => carboxyphosphonoenolpyruvate (C=C(C(=O)O)OP(=O)(C(=O)O)O), biosynthesis from start of phosphoenolpyruvate to carboxyphosphonoenolpyruvate (makes a precursor) [doi:10.1128/aem.70.12.7093-7102.2004]
Enzyme order: cppm -> pms -> pmi => phosphinomethylisomalate (C(C(C(C(=O)[O-])O)C(=O)[O-])[P+](=O)[O-]), biosynthesis of phosphinomethylisomalate from carboxyphosphonoenolpyruvate (makes a precursor) [doi:10.1128/aem.67.8.3603-3609.2001, doi:10.7164/antibiotics.52.925]
Enzyme order: pat -> phsA+phsB+phsC -> pmet -> dea => phosphinothricin tripeptide (C[C@@H](C(=O)N[C@@H](C)C(=O)O)NC(=O)[C@H](CCP(=O)(C)O)N), formation of phosphinothricin tripeptide from demethylphosphinothricin [doi:10.1128/aem.70.12.7093-7102.2004]

Genes, in cluster order
- CAJ14034.1: hypothetical protein
- CAJ14035.1: hypothetical protein
- CAJ14036.1: hypothetical protein. predicted role: biosynthetic, additional
- phsB (CAJ14037.1): peptide synthetase, PTTS II. predicted role: biosynthetic; domain order PCP - Condensation_LCL - AMP-binding - PCP
- CAJ14038.1: hypothetical protein
- phsC (CAJ14039.1): peptide synthetase, PTTS III. predicted role: biosynthetic; domain order Condensation_LCL - AMP-binding - PCP
- pmi (CAJ14040.1): phosphinomethylmalate isomerase
- adhP (CAJ14041.1): phosphonoacetaldehyde reductase
- ORF3 (CAJ14042.1): HEP-cleavage enzyme
- phpE (CAJ14043.1): alcohol dehydrogenase. predicted role: biosynthetic, additional
- ppm (CAJ14044.1): PEP-phosphomutase. predicted role: biosynthetic; domains bcpB, phosphonates
- ppd (CAJ14045.1): phosphonopyruvate decarboxylase. predicted role: biosynthetic, additional
- CAJ14046.1: hypothetical protein
- phpG (CAJ14047.1): phosphoglycerate mutase
- PhpH (CAJ14048.1): enolase
- cppm (CAJ14049.1): carboxyphosphoenolpyruvate mutase. predicted role: biosynthetic, additional
- phpJ (CAJ14050.1): Aldehyde dehydrogenase. predicted role: biosynthetic, additional
- pmet (CAJ14051.1): P-methyltransferase. predicted role: biosynthetic, additional; domains PF04055
- pms (CAA46312.2): 2-phosphinomethylmalic acid synthase. predicted role: biosynthetic; domains HMGL-like
- phsA (CAA46313.1): peptide synthetase, PTTS I. predicted role: biosynthetic; domain order AMP-binding - PCP
- pat (CAA46314.1): phosphinothricin acetyl transferase
- dea (CAA46315.1): phosphinothricin tripeptide acetyl hydrolase. predicted role: biosynthetic, additional
- the1 (CAJ14052.1): thioesterase. predicted role: biosynthetic, additional; domain order Thioesterase
- the2 (CAJ14053.1): thioesterase. predicted role: biosynthetic, additional; domain order Thioesterase
- trs (CAJ14054.1): putative membrane transport protein. predicted role: transport
- prpA (CAJ14055.1): regulatory protein
- CAJ14056.1: hypothetical protein. predicted role: transport
- CAJ14057.1: hypothetical protein. predicted role: other
- CAJ14058.1: hypothetical protein
- phpF (ORFx): nucleotidyltransferase

References: PMID 15574905, doi:10.1128/aem.70.12.7093-7102.2004, doi:10.1128/aem.67.8.3603-3609.2001, doi:10.7164/antibiotics.52.925, doi:10.1002/hlca.19720550126